selenaproline
Mus musculus, Comparative Toxicogenomics Database, MeSH C014811

Selenaproline results in increased expression of mRNA:
- Nqo1 (PMID 16451816)
